# ATG4A
Organism: Homo sapiens
Identifier: Q8WYN0
Protein name: Cysteine protease ATG4A

Regulation collected from pathway and interaction resources:
TP63 (Tumor protein 63) acts on ATG4A [ARN; PMID 22356768]
hsa-miR-144* targets the mRNA of ATG4A [ncRDeathDB; PMID 25652854]
hsa-miR-144-3p targets the mRNA of ATG4A [ncRDeathDB; PMID 25652854]
hsa-miR-192* targets the mRNA of ATG4A [ncRDeathDB; PMID 19074876]
hsa-miR-192-5p targets the mRNA of ATG4A [ncRDeathDB; PMID 19074876]
hsa-miR-24-3p targets the mRNA of ATG4A [ncRDeathDB; PMID 25426560]
hsa-miR-877 targets the mRNA of ATG4A [ncRDeathDB; PMID 23622248]
hsa-miR-877* targets the mRNA of ATG4A [ncRDeathDB; PMID 23622248]
Binding partners, no direction known: GABARAPL1 [HuRI, IntAct; PMID 25416956, 32296183]; MAP1LC3B [HINT, KEGG-MEDICUS; PMID 20010802, 28287329]

Intercellular roles and location: intracellular